MNXR174867: ATP phosphohydrolase (disaccharide-importing)

Reaction: D-mannobiose (MNXM1107294) [side 1] + H(+) (MNXM1) [side 1] + ADP (MNXM40333) [side 1] + phosphate (MNXM9) [side 1] = D-mannobiose (MNXM1107294) [side 2] + ATP (MNXM3) [side 1] + H2O (WATER) [side 1]
Mass and charge balanced. Transport between compartments.
Compounds:
- D-mannobiose (MNXM1107294; chebi:25164), C12H22O11, charge 0, SMILES OC[C@H]1O[C@@H](O[C@H]2[C@H](O)[C@H](O)C(O)O[C@@H]2CO)[C@@H](O)[C@@H](O)[C@@H]1O
- H(+) (MNXM1; mnx:PROTON), H, charge 1, SMILES [H+]
- ADP (MNXM40333; chebi:456216), C10H12N5O10P2, charge -3, SMILES NC1=NC=NC2=C1N=CN2[C@@H]1O[C@H](COP(=O)([O-])OP(=O)([O-])[O-])[C@@H](O)[C@H]1O
- phosphate (MNXM9; chebi:43474), HO4P, charge -2, SMILES [H]OP(=O)([O-])[O-]
- ATP (MNXM3; chebi:30616), C10H12N5O13P3, charge -4, SMILES NC1=NC=NC2=C1N=CN2[C@@H]1O[C@H](COP(=O)([O-])OP(=O)([O-])OP(=O)([O-])[O-])[C@@H](O)[C@H]1O
- H2O (WATER; mnx:WATER), H2O, charge 0, SMILES [H]O[H]
EC numbers: 3.6.3.18 (Transferred entry: 7.5.2.2)

The same reaction in each source database:
- ModelSEED rxn18548 (ATP phosphohydrolase (disaccharide-importing); 3.6.3.18-RXN.ce.metaexp.CPD-13746_CPD-13746; oligosaccharide-transporting ATPase): H2O [inside] + ATP [inside] + mannobiose [outside] = ADP [inside] + Phosphate [inside] + H+ [inside] + mannobiose [inside]
